MetaCyc pathway: superpathway of fatty acid biosynthesis initiation (E. coli)

9 reactions in ModelSEED biochemistry, ordered through shared intermediates.

1. rxn05349 | acetyl-CoA:[acyl-carrier-protein] S-acetyltransferase | Acetyl-CoA + ACP <=> CoA + Acetyl-ACP | EC 2.3.1.179, 2.3.1.180, 2.3.1.38, 2.3.1.85, 2.3.1.86
2. rxn05347 | Acyl-[acyl-carrier-protein]:malonyl-[acyl-carrier-protein] C-acyltransferase (decarboxylating) | Malonyl-acyl-carrierprotein- + Acetyl-ACP <=> CO2 + Acetoacetyl-ACP + ACP | EC 2.3.1.179, 2.3.1.180, 2.3.1.41, 2.3.1.85, 2.3.1.86
3. rxn05465 | Malonyl-CoA:[acyl-carrier-protein] S-malonyltransferase | H+ + Malonyl-CoA + ACP <=> CoA + Malonyl-acyl-carrierprotein- | EC 2.3.1.39, 2.3.1.85, 2.3.1.86
4. rxn08766 | FabH | Acetyl-CoA + Malonyl-acyl-carrierprotein- <=> CoA + CO2 + Acetoacetyl-ACP | EC 2.3.1.180
5. rxn26091 | RXN0-5055.c | Acetyl-CoA + Carboxybiotin-BCCP <=> Malonyl-CoA + BCCP-dimers | EC 6.4.1.2
6. rxn40718 | unnamed reaction | Acetyl-CoA + ACP <=> CoA | EC 2.3.1.38
7. rxn46596 | unnamed reaction | Malonyl-CoA + ACP <=> CoA | EC 2.3.1.39
8. rxn46671 | unnamed reaction | Acetyl-CoA + carboxybiotin-L-lysine-in-BCCP-dimers <=> Malonyl-CoA + biotin-L-lysine-in-BCCP-dimers | EC 2.1.3.15
9. rxn08861 | malonyl-[acyl-carrier-protein] carboxy-lyase | Malonyl-acyl-carrierprotein- <=> CO2 + Acetyl-ACP | EC 2.3.1.-, 2.3.1.41, 4.1.1.-, 4.1.1.87

Classes: Fatty Acid Biosynthesis; Fatty Acid and Lipid Biosynthesis

Contained in: superpathway of fatty acid biosynthesis I (E. coli)

Contains: fatty acid biosynthesis initiation I; fatty acid biosynthesis initiation II; fatty acid biosynthesis initiation III